MNXR102981: Phospholipase A1 (phosphatidylglycerol, n-C12:0) (periplasm)

Reaction: dilauroyl phosphatidylglycerol (MNXM1771) + H2O (WATER) = 2-Acyl-sn-glycero-3-phosphoglycerol (n-C12:0) (MNXM3450) + dodecanoate (MNXM402)
Not balanced or not checked.

The same reaction in each source database:
- BiGG PLIPA1G120pp (Phospholipase A1 (phosphatidylglycerol, n-C12:0) (periplasm)): 2-Acyl-sn-glycero-3-phosphoglycerol (n-C12:0) + Dodecanoate (n-C12:0) + H+ = H2O H2O + Phosphatidylglycerol (didodecanoyl, n-C12:0)
